A glycan

## Properties
* Mass: 1865.7 (Asn)
* Composition: (GalNAc)2 (GlcNAc)4 (Man)3 (S)2 (Asn)1

## Classification
* Glycan epitopes [br08111.html]

Name of this glycan: (GalNAc)2 (GlcNAc)4 (Man)3 (S)2 (Asn)1
KEGG glycan G02731

## Cross-references
* CCSD
* GlyTouCan: G49743VF
* JCGGDB: JCGG-STR000618
